ELF4 (E74 like ETS transcription factor 4)
Homo sapiens, TRRUST v2

Content: regulatory links found by sentence-based text mining and checked by hand

Activated targets (1):
- HBD (hemoglobin subunit delta): PMID 15286431

Repressed targets (2):
- MMP9 (matrix metallopeptidase 9): PMID 12438253
- TP53 (tumor protein p53): PMID 20805247

Targets reported both ways (1):
- CXCL8 (C-X-C motif chemokine ligand 8): PMID 14625302, 12438253

Targets, direction not stated (1):
- MDM2 (MDM2 proto-oncogene): PMID 23393136
